Relations of Homo sapiens PIGF in Comparative Toxicogenomics Database, through Pathway Commons
Gene-to-gene relations here were derived automatically, often by joining two papers through a shared chemical. They need not mean that one gene acts on the other.

PIGF has its expression controlled by INS [PMID 28628672].
PIGF is affected by (-)-epigallocatechin 3-gallate [PMID 22079256]; 17beta-hydroxy-5alpha-androstan-3-one [PMID 16631469]; 2-methylcholine [PMID 21179406]; 3-isobutyl-1-methyl-7H-xanthine [PMID 28628672]; Gold [PMID 25523186]; N(alpha)-methyl-L-tryptophan [PMID 31054353]; Nicotine [PMID 16949557]; Resveratrol [PMID 23557933]; bisphenol A [PMID 28628672]; chromium(6+) [PMID 30690063]; cisplatin [PMID 27392435]; cobalt dichloride [PMID 19376846]; copper(II) sulfate [PMID 19549813]; cyclosporin A [PMID 20106945, 25562108, 27989131]; dexamethasone [PMID 28628672]; dicrotophos [PMID 28302478]; indometacin [PMID 28628672]; potassium chromate [PMID 22079256, 22714537]; temozolomide [PMID 31758290]; valproic acid [PMID 19101580, 25979313, 29154799]; vorinostat [PMID 27188386].